Enzyme: arachidonate 8-lipoxygenase
EC 1.13.11.40
Class: Oxidoreductases > Acting on single donors with incorporation of molecular oxygen (oxygenases) > With incorporation of two atoms of oxygen
Systematic name: arachidonate:oxygen 8-oxidoreductase
Also called: 8-lipoxygenase; 8(R)-lipoxygenase

## Reaction
  arachidonate + O2 = (5Z,9E,11Z,14Z)-(8R)-8-hydroperoxyicosa-5,9,11,14-tetraenoate

## Reactions in KEGG
  Arachidonate + Oxygen <=> 8(R)-HPETE (R01594)

## Substrates
  arachidonate; O2

## Products
  (5Z,9E,11Z,14Z)-(8R)-8-hydroperoxyicosa-5,9,11,14-tetraenoate

## Pathways
  Arachidonic acid metabolism (map00590)

## Comment
  From the coral Pseudoplexaura porosa.

## Orthologs
  arachidonate 8-lipoxygenase / allene oxide synthase (AOS, K26082)

## History
  EC 1.13.11.40 created 1989

## References
  Bundy GL et al. Discovery of an arachidonic acid C-8 lipoxygenase in the gorgonian coral Pseudoplexaura porosa. J Biol Chem 261:747-51 (1986) PMID:2867091
